GYP6 (SGD:S000003580)
GO-CAM causal activity model. Organism: Saccharomyces cerevisiae S288C.

Annotated activities:
- GYP6 has GTPase activator activity [PMID 8441469]
- GYP6 acts in activation of GTPase activity [PMID 8441469]
Other statements:
- GYP6 (located in cytosol) [PMID 26928762]
- GYP6 (located in endosome) [PMID 14610088]
- GYP6 (located in trans-Golgi network) [PMID 24924636]